# TBPL1
Organism: Homo sapiens
Identifier: P62380
Protein name: TATA box-binding protein-like 1

Regulation collected from pathway and interaction resources:
- IRAK4 (Interleukin-1 receptor-associated kinase 4) acts on TBPL1 [HPRD, InnateDB, PhosphoPoint, SPIKE; PMID 16169070]
- AR (Androgen receptor) regulates transcription of TBPL1 [HTRIdb; PMID 20610535]
- hsa-miR-18a-5p targets the mRNA of TBPL1 [miRTarBase; PMID 26398009]
- TERRA acts on TBPL1 [lncrnadb; PMID 19716786]
- Binding partners, no direction known: ABCF3 [HPRD, SPIKE; PMID 16169070]; APP [HINT, InnateDB; PMID 21244100, 21832049]; GTF2A1 [BioGRID, HINT, HPRD, HuRI, IntAct, SPIKE; PMID 10570139, 17353931, 24835508, 33961781, 32296183]; GTF2A2 [HINT, HPRD, IntAct, SPIKE; PMID 10570139, 17353931, 33961781, 16189514]; MITF [KEGG]; NDUFA6 [HPRD, SPIKE; PMID 16169070]; PLIN3 [HPRD, SPIKE; PMID 16169070]; PRNP [Lit-BM-17, SPIKE; PMID 18482256]; PRNP [Lit-BM-17, SPIKE; PMID 18482256]; PTCD3 [HPRD, SPIKE; PMID 16169070, 17145710]; RAB35 [HPRD, SPIKE; PMID 16169070]; RPL10 [HPRD, SPIKE; PMID 16169070]; SLC35F6 [HPRD, SPIKE; PMID 16169070]

Intercellular roles and location: intracellular